Compound: 1,3-beta-D-Oligoglucan
KEGG compound C03200

Properties:
Formula: C12H22O10(C6H10O6)n

Cross-references:
PubChem: 6077
ChEBI: 531
